CIR1 (corepressor of RBPJ and splicing regulator)
Homo sapiens, CollecTRI2

Regulator class: candidate transcription cofactor
Content: signed links from curated resources and from text mining of abstracts (ExTRI2); counts in brackets are statements of an increase or a decrease

Activated targets (4):
- BECN1 (beclin 1): ExTRI2; PMID 30292414
- CD86 (CD86 molecule): ExTRI2; PMID 27976981
- PLG (plasminogen): ExTRI2; PMID 28150854
- TSPAN33 (tetraspanin 33): ExTRI2; PMID 27976981

Repressed targets (6):
- NR1D1 (nuclear receptor subfamily 1 group D member 1): ExTRI2 (0 up, 2 down); PMID 9482666
- MMP13 (matrix metallopeptidase 13): ExTRI2 (1 up, 1 down); PMID 28934732
- BCL2L11 (BCL2 like 11): ExTRI2; PMID 30390341
- MIR27A (microRNA 27a): ExTRI2; PMID 28934732
- CCR4 (C-C motif chemokine receptor 4): ExTRI2; PMID 31340047
- ATOH8 (atonal bHLH transcription factor 8): ExTRI2 (0 up, 3 down); PMID 33546582

Targets with no sign in the literature, given a positive sign by the database's default rules (2):
- BCKDHA (branched chain keto acid dehydrogenase E1 subunit alpha): ExTRI2; PMID 15652350
- MIR130A (microRNA 130a): ExTRI2; PMID 30390341
